Relations of Homo sapiens CCDC71 in Comparative Toxicogenomics Database, through Pathway Commons
This database curates links between chemicals and genes. Its gene-to-gene pairs are inferred by rule, often only because both genes are linked to the same chemical, so the cited papers may not show a direct effect.

CCDC71 is affected by (-)-epigallocatechin 3-gallate [PMID 22079256]; 3,3',5-triiodo-L-thyronine [PMID 23397585]; CGP 52608 [PMID 28238834]; Delta(9)-tetrahydrocannabinol [PMID 29691375, 30283037]; FR900359 [PMID 37730182]; N(alpha)-methyl-L-tryptophan [PMID 31054353]; aflatoxin B1 [PMID 27153756]; aristolochic acid A [PMID 33212167]; avobenzone [PMID 31016361]; benzo[a]pyrene [PMID 27901495]; coumarin [PMID 35688186]; doxorubicin [PMID 29803840]; formaldehyde [PMID 27664576]; iron dichloride [PMID 35984750]; ozone [PMID 35430440]; potassium chromate [PMID 22079256]; sodium arsenite [PMID 33939924]; sunitinib [PMID 31533062]; urethane [PMID 28818685]; valproic acid [PMID 29154799].
CCDC71 is in a complex with CAPRIN1; RORA.